Glycolysis / Gluconeogenesis in Zymomonas mobilis
Subsystem of Zymomonas mobilis ZM4 (BioModels BIOMD0000001088), a genome-scale metabolic model of Zymomonas mobilis. It holds 18 reactions and 20 genes.
The model assigns no subsystems; reactions are grouped by the KEGG pathway of their KEGG reaction, so a group may be only a fragment of its pathway.

reaction | equation | compartment | EC | gene rule | PMID
R02739: glucose-6-phosphate isomerase | alpha-D-Glucose 6-phosphate <-> beta-D-Glucose 6-phosphate | cytoplasm | 5.3.1.9 | P28718 | -
R03321: glucose-6-phosphate isomerase | beta-D-Glucose 6-phosphate <-> 2 H+;Hydron + beta-D-Fructose 6-phosphate | cytoplasm | 5.3.1.9 | P28718 | -
R02740: glucose-6-phosphate isomerase | alpha-D-Glucose 6-phosphate <-> 2 H+;Hydron + beta-D-Fructose 6-phosphate | cytoplasm | 5.3.1.9 | P28718 | -
R01061: glyceraldehyde-3-phosphate dehydrogenase | NAD+; NAD; Nicotinamide adenine dinucleotide; DPN; Diphosphopyridine nucleotide; Nadide; beta-NAD+ + Orthophosphate; Phosphate; Phosphoric acid; Orthophosphoric acid + D-Glyceraldehyde 3-phosphate; (2R)-2-Hydroxy-3-(phosphonooxy)-propanal; Glyceraldehyde 3-phosphate <-> NADH; DPNH; Reduced nicotinamide adenine dinucleotide + H+;Hydron + 3-Phospho-D-glyceroyl phosphate,,1,3-Bisphospho-D-glycerate,,(R)-2-Hydroxy-3-(phosphonooxy)-1-monoanhydride with phosphoric propanoic acid,,D-Glycerate 1,3-diphosphate | cytoplasm | 1.2.1.12 | P09316 | -
R00754: alcohol dehydrogenase | NADH; DPNH; Reduced nicotinamide adenine dinucleotide + H+;Hydron + Acetaldehyde; Ethanal <-> NAD+; NAD; Nicotinamide adenine dinucleotide; DPN; Diphosphopyridine nucleotide; Nadide; beta-NAD+ + Ethanol; Ethyl alcohol; Methylcarbinol | cytoplasm | 1.1.1.1 | (P20368 and P0DJA2) or Q5NLR4 | -
R00710: acetaldehyde dehydrogenase | H2O;Water + NAD+; NAD; Nicotinamide adenine dinucleotide; DPN; Diphosphopyridine nucleotide; Nadide; beta-NAD+ + Acetaldehyde; Ethanal -> NADH; DPNH; Reduced nicotinamide adenine dinucleotide + Acetate; Acetic acid; Ethanoic acid + 2 H+;Hydron | cytoplasm | 1.2.1.5 | - | -
R07618: dihydrolipoamide dehydrogenase | NAD+; NAD; Nicotinamide adenine dinucleotide; DPN; Diphosphopyridine nucleotide; Nadide; beta-NAD+ + Enzyme N6-(dihydrolipoyl)lysine <-> NADH; DPNH; Reduced nicotinamide adenine dinucleotide + H+;Hydron + Enzyme N6-(lipoyl)lysine; Lipoamide-E | cytoplasm | 1.8.1.4 | P50970 | -
R00200: pyruvate kinase | ADP; Adenosine 5'-diphosphate + Phosphoenolpyruvate; Phosphoenolpyruvic acid; PEP + H+;Hydron -> ATP; Adenosine 5'-triphosphate + Pyruvate; Pyruvic acid; 2-Oxopropanoate; 2-Oxopropanoic acid; Pyroracemic acid | cytoplasm | 2.7.1.40 | Q5NR78 | -
R01512: phosphoglycerate kinase | ADP; Adenosine 5'-diphosphate + 3-Phospho-D-glyceroyl phosphate,,1,3-Bisphospho-D-glycerate,,(R)-2-Hydroxy-3-(phosphonooxy)-1-monoanhydride with phosphoric propanoic acid,,D-Glycerate 1,3-diphosphate <-> ATP; Adenosine 5'-triphosphate + 3-Phospho-D-glycerate; D-Glycerate 3-phosphate; 3-Phospho-(R)-glycerate; 3-Phosphoglycerate | cytoplasm | 2.7.2.3 | P09404 | -
R01600: glucokinase | ATP; Adenosine 5'-triphosphate + H+;Hydron + beta-D-Glucose -> ADP; Adenosine 5'-diphosphate + beta-D-Glucose 6-phosphate | cytoplasm | 2.7.1.2 | P21908 | -
R01518: phosphoglycerate mutase | 3-Phospho-D-glycerate; D-Glycerate 3-phosphate; 3-Phospho-(R)-glycerate; 3-Phosphoglycerate <-> 2-Phospho-D-glycerate; D-Glycerate 2-phosphate; 2-Phospho-(R)-glycerate | cytoplasm | 5.4.2.11 | P30798 | -
R00658: enolase | 2-Phospho-D-glycerate; D-Glycerate 2-phosphate; 2-Phospho-(R)-glycerate <-> H2O;Water + Phosphoenolpyruvate; Phosphoenolpyruvic acid; PEP | cytoplasm | 4.2.1.11 | P33675 | -
R04780: fructose-1,6-bisphosphatase II | H2O;Water + beta-D-Fructose 1,6-bisphosphate -> Orthophosphate; Phosphate; Phosphoric acid; Orthophosphoric acid + beta-D-Fructose 6-phosphate | cytoplasm | 3.1.3.11 | Q5NQ99 | -
R00014: acetolactate synthase I/II/III large subunit AND acetolactate synthase I/III small subunit or pyruvate dehydrogenase E1 component subunit alpha AND beta | Pyruvate; Pyruvic acid; 2-Oxopropanoate; 2-Oxopropanoic acid; Pyroracemic acid + Thiamin diphosphate; Thiamine diphosphate; Thiamin pyrophosphate; TPP; ThPP + 2 H+;Hydron -> CO2; Carbon dioxide + 2-(alpha-Hydroxyethyl)thiamine diphosphate; 2-Hydroxyethyl-ThPP | cytoplasm | 2.2.1.6 | Q5NPP9 and Q5NNE7 and Q5NNE6 | -
R03270: pyruvate dehydrogenase E1 component subunit alpha AND beta | 2-(alpha-Hydroxyethyl)thiamine diphosphate; 2-Hydroxyethyl-ThPP + Enzyme N6-(lipoyl)lysine; Lipoamide-E -> Thiamin diphosphate; Thiamine diphosphate; Thiamin pyrophosphate; TPP; ThPP + H+;Hydron + [Dihydrolipoyllysine-residue acetyltransferase] S-acetyldihydrolipoyllysine; S-Acetyldihydrolipoamide-E | cytoplasm | 1.2.4.1 | O66113 and O66112 | -
R02569: pyruvate dehydrogenase E2 component | CoA; Coenzyme A; CoA-SH + [Dihydrolipoyllysine-residue acetyltransferase] S-acetyldihydrolipoyllysine; S-Acetyldihydrolipoamide-E <-> Acetyl-CoA; Acetyl coenzyme A + Enzyme N6-(dihydrolipoyl)lysine | cytoplasm | 2.3.1.12 | O66119 | -
R01070: fructose-bisphosphate aldolase, class I | beta-D-Fructose 1,6-bisphosphate <-> Glycerone phosphate; Dihydroxyacetone phosphate; 3-Hydroxy-2-oxopropyl phosphate + D-Glyceraldehyde 3-phosphate; (2R)-2-Hydroxy-3-(phosphonooxy)-propanal; Glyceraldehyde 3-phosphate | cytoplasm | 4.1.2.13 | Q5NR51 | -
R01015: triosephosphate isomerase | D-Glyceraldehyde 3-phosphate; (2R)-2-Hydroxy-3-(phosphonooxy)-propanal; Glyceraldehyde 3-phosphate <-> Glycerone phosphate; Dihydroxyacetone phosphate; 3-Hydroxy-2-oxopropyl phosphate | cytoplasm | 5.3.1.1 | Q5NQC5 | -

Genes: P28718, Q5NQ99, Q5NR51, Q5NQC5, P09316, P09404, P30798, P33675, Q5NR78, O66113, O66112, O66119, P20368, P0DJA2, Q5NLR4, P21908, P50970, Q5NPP9, Q5NNE7, Q5NNE6